Curated chemical-gene interactions, Comparative Toxicogenomics Database
Organism: Rattus norvegicus

The compound results in increased expression of mRNA:
- Fos (PMID 15464754)

The compound affects the expression of:
- Pomc (PMID 19103229)

The compound results in decreased expression of protein:
- Pomc (PMID 21515296)

The compound results in increased secretion of protein:
- Pomc (PMID 15464754)

Interactions in context:
- [the compound co-treated with 3-hexen-1-ol co-treated with 2-hexenal] results in decreased expression of POMC protein (PMID 21515296)
- [3-hexen-1-ol co-treated with 2-hexenal] inhibits the reaction [the compound results in decreased expression of POMC protein] (PMID 21515296)

Compound: 2,5-dihydro-2,4,5-trimethylthiazoline (MeSH C411827)
